# RASA1
Organism: Homo sapiens

Complexes listed under this subunit:
1. RASA1 x2, ARHGAP35 x2 [PDB; PDB:6pxc, PDB:8dgq, PDB:6way]
2. RASA1 x2 [PDB; PDB:2j05, PDB:6wax, PDB:4fss, PDB:9bz4, PDB:2j06, PDB:6pxb]